Porphyrin and chlorophyll metabolism in Arabidopsis thaliana
Subsystem of OptFlux repository model AraGEM, a genome-scale metabolic model of Arabidopsis thaliana. It holds 25 reactions and 24 genes.

1. phytochromobilin:ferredoxin oxidoreductase, chloroplast / phytochromobilin synthase (HY2), EC 1.3.7.4
   Biliverdin + Reduced ferredoxin -> (3Z)-Phytochromobilin + Oxidized ferredoxin  (cytosol)
   Genes: HY2 [AT3G09150]

2. uroporphyrinogen decarboxylase, putative / UPD, putative, EC 4.1.1.37
   Uroporphyrinogen I -> Coproporphyrinogen I + 4 CO2_c  (cytosol)

3. porphobilinogen synthase, putative / delta-aminolevulinic acid dehydratase, putative, EC 4.2.1.24
   2 5-Aminolevulinate -> Porphobilinogen + 2 H2O_c  (cytosol)
   Genes: hemb2 [AT1G44318] or HEMB1 [AT1G69740]

4. hydroxymethylbilane synthase (porphobilinogen deaminase, chloroplast) (pre-uroporphyrinogen synthase), EC 2.5.1.61
   4 Porphobilinogen + H2O_c -> Hydroxymethylbilane + 4 NH3_c  (cytosol)
   Genes: HEMC [AT5G08280]

5. 4.2.1.75
   Hydroxymethylbilane -> Uroporphyrinogen III + H2O_c  (cytosol)

6. magnesium-chelatase subunit chlD, chloroplast, putative / Mg-protoporphyrin IX chelatase, putative (CHLD), EC 6.6.1.1
   ATP_c + Protoporphyrin + Magnesium + H2O_c -> ADP_c + Orthophosphate_c + Magnesium protoporphyrin + 2 H+_c  (cytosol)
   Genes: ALB1 [AT1G08520] or CHLI1 [AT4G18480] or GUN5 [AT5G13630]

7. protochlorophyllide reductase C, chloroplast / PCR C / NADPH-protochlorophyllide oxidoreductase C (PORC), EC 1.3.1.33
   Protochlorophyllide + NADPH + H+_c -> Chlorophyllide + NADP+  (cytosol)

8. chlorophyll synthetase, putative, EC 2.5.1.62
   Chlorophyllide + Phytyl diphosphate -> Chlorophyll a_c + Pyrophosphate_c  (cytosol)
   Genes: G4 [AT3G51820]

9. coronatine-responsive protein / coronatine-induced protein 1 (CORI1), EC 3.1.1.14
   Chlorophyll a_c + H2O_c -> Chlorophyllide + Phytol  (cytosol)
   Genes: CLH1 [AT1G19670] or CLH2 [AT5G43860]

10. glutamyl-tRNA reductase 2 / GluTR (HEMA2), EC 1.2.1.70
   L-Glutamyl-tRNA(Glu)_c + NADPH + H+_c -> (S)-4-Amino-5-oxopentanoate + tRNA(Glu)_c + NADP+  (cytosol)
   Genes: HEMA2 [AT1G09940] or HEMA1 [AT1G58290] or HEMA3 [AT2G31250]

11. glutamate-1-semialdehyde 2,1-aminomutase 2 (GSA 2) / glutamate-1-semialdehyde aminotransferase 2 (GSA-AT 2), EC 5.4.3.8
   (S)-4-Amino-5-oxopentanoate -> 5-Aminolevulinate  (cytosol)
   Genes: GSA2 [AT3G48730] or GSA1 [AT5G63570]

12. glutamate-tRNA ligase (glutamyl-tRNA synthetase) (GluRS), putative, EC 6.1.1.24
   tRNA(Glu)_c + L-Glutamate_c + ATP_c -> L-Glutamyl-tRNA(Glu)_c + Pyrophosphate_c + AMP_c  (cytosol)

13. dicarboxylate diiron protein, putative (Crd1), EC 1.14.13.81
   Magnesium protoporphyrin monomethyl ester + NADPH + H+_c + Oxygen_c <-> 13(1)-Hydroxy-magnesium-protoporphyrin IX 13-monomethyl ester + NADP+ + H2O_c  (cytosol)
   Genes: CRD1 [AT3G56940]

14. dicarboxylate diiron protein, putative (Crd1), EC 1.14.13.81
   13(1)-Hydroxy-magnesium-protoporphyrin IX 13-monomethyl ester + NADPH + H+_c + Oxygen_c <-> 13(1)-Oxo-magnesium-protoporphyrin IX 13-monomethyl ester + NADP+ + 2 H2O_c  (cytosol)
   Genes: CRD1 [AT3G56940]

15. dicarboxylate diiron protein, putative (Crd1), EC 1.14.13.81
   13(1)-Oxo-magnesium-protoporphyrin IX 13-monomethyl ester + NADPH + H+_c + Oxygen_c <-> Divinylprotochlorophyllide + NADP+ + 2 H2O_c  (cytosol)
   Genes: CRD1 [AT3G56940]

16. protochlorophyllide reductase C, chloroplast / PCR C / NADPH-protochlorophyllide oxidoreductase C (PORC), EC 1.3.1.33
   Divinylprotochlorophyllide + NADPH + H+_c -> Divinyl chlorophyllide a + NADP+  (cytosol)

17. magnesium-protoporphyrin O-methyltransferase, putative / magnesium-protoporphyrin IX methyltransferase, putative, EC 2.1.1.11
   S-Adenosyl-L-methionine + Magnesium protoporphyrin -> S-Adenosyl-L-homocysteine + Magnesium protoporphyrin monomethyl ester  (cytosol)

18. urophorphyrin III methylase (gb|AAB92676.1), EC 2.1.1.107
   2 S-Adenosyl-L-methionine + Uroporphyrinogen III -> 2 S-Adenosyl-L-homocysteine + Precorrin 2  (cytosol)
   Genes: UPM1 [AT5G40850]

19. uroporphyrinogen decarboxylase, putative / UPD, putative, EC 4.1.1.37
   Uroporphyrinogen III -> Coproporphyrinogen III + 4 CO2_c  (cytosol)

20. coproporphyrinogen III oxidase, putative / coproporphyrinogenase, putative / coprogen oxidase, putative, EC 1.3.3.3
   Coproporphyrinogen III + Oxygen_c -> Protoporphyrinogen IX + 2 CO2_c + 2 H2O_c  (cytosol)
   Genes: LIN2 [AT1G03475]

21. protoporphyrinogen oxidase (PPOX), EC 1.3.3.4
   2 Protoporphyrinogen IX + 3 Oxygen_c -> 2 Protoporphyrin + 6 H2O_c  (cytosol)
   Genes: PPOX [AT4G01690] or HEMG2 [AT5G14220]

22. ferrochelatase II, EC 4.99.1.1
   Protoporphyrin + Fe2+ -> Heme + 2 H+_c  (cytosol)
   Genes: FC1 [AT5G26030]

23. COX10 (CYTOCHROME C OXIDASE 10); prenyltransferase, EC 2.5.1.-
   Heme -> Heme O  (cytosol)
   Genes: COX10 [AT2G44520]

24. COX15 (CYTOCHROME C OXIDASE 15)  [SP:Q9FKT8_ARATH]
   Heme O -> Heme A  (cytosol)
   Genes: COX15 [AT5G56090]

25. coproporphyrinogen oxidase - related, EC 1.3.99.22
   Coproporphyrinogen III + 2 S-Adenosyl-L-methionine -> Protoporphyrinogen IX + 2 CO2_c + 2 L-Methionine + 2 5'-Deoxyadenosine  (cytosol)
   Genes: AT5G63290

Genes: hemb2, HEMB1, HEMC, FC1, GSA2, GSA1, UPM1, LIN2, PPOX, HEMG2, HY2, ALB1, CHLI1, GUN5, HEMA2, HEMA1, HEMA3, CLH1, CLH2, CRD1, G4, AT5G63290, COX10, COX15